Compound: D-Allothreonine
KEGG compound C12317
Also called: D-allo-Threonine

Properties
- Formula: C4H9NO3
- Exact mass: 119.0582
- Mol weight: 119.12

Reactions
- D-Allothreonine <=> Glycine + Acetaldehyde (R08196, EC 4.1.2.42)

Cross-references
- CAS: 24830-94-2
- PubChem: 582707
- PDB-CCD: 2TL[PDBj]
- NIKKAJI: J1.320J
